Reaction: UMP + Dec-PP-MurNAc-L-Ala-gamma-D-Glu-meso-DAP-D-Ala-D-Ala = trans,octa-cis-decaprenyl phosphate + UDP-N-acetyl-alpha-D-muramoyl-L-alanyl-gamma-D-glutamyl-meso-2,6-diaminopimeloyl-D-alanyl-D-alanine
Mass and charge balanced.
Compounds:
- UMP (MNXM1104823; chebi:57865), C9H11N2O9P, charge -2, SMILES O=C1C=CN([C@@H]2O[C@H](COP(=O)([O-])[O-])[C@@H](O)[C@H]2O)C(=O)N1
- Dec-PP-MurNAc-L-Ala-gamma-D-Glu-meso-DAP-D-Ala-D-Ala (MNXM12379; metacycM:CPD-11997), C82H131N7O23P2, charge -4, SMILES CC(=O)N[C@H]1[C@@H](OP(=O)([O-])OP(=O)([O-])OC/C=C(/C)CC/C=C(/C)CC/C=C(/C)CC/C=C(/C)CC/C=C(/C)CC/C=C(/C)CC/C=C(/C)CC/C=C(\C)CC/C=C(\C)CCC=C(C)C)O[C@H](CO)[C@@H](O)[C@@H]1O[C@H](C)C(=O)N[C@@H](C)C(=O)N[C@H](CCC(=O)N[C@@H](CCC[C@@H]([NH3+])C(=O)[O-])C(=O)N[C@H](C)C(=O)N[C@H](C)C(=O)[O-])C(=O)[O-]
- trans,octa-cis-decaprenyl phosphate (MNXM1371455; chebi:65079), C50H81O4P, charge -2, SMILES CC(C)=CCC/C(C)=C/CC/C(C)=C\CC/C(C)=C\CC/C(C)=C\CC/C(C)=C\CC/C(C)=C\CC/C(C)=C\CC/C(C)=C\CC/C(C)=C\COP(=O)([O-])[O-]
- UDP-N-acetyl-alpha-D-muramoyl-L-alanyl-gamma-D-glutamyl-meso-2,6-diaminopimeloyl-D-alanyl-D-alanine (MNXM732166; chebi:61386), C41H61N9O28P2, charge -4, SMILES CC(=O)N[C@H]1[C@@H](OP(=O)([O-])OP(=O)([O-])OC[C@H]2O[C@@H](N3C=CC(=O)NC3=O)[C@H](O)[C@@H]2O)O[C@H](CO)[C@@H](O)[C@@H]1O[C@H](C)C(=O)N[C@@H](C)C(=O)N[C@H](CCC(=O)N[C@@H](CCC[C@@H]([NH3+])C(=O)[O-])C(=O)N[C@H](C)C(=O)N[C@H](C)C(=O)[O-])C(=O)[O-]

The same reaction in each source database:
- MetaCyc: UDP-MurNAc-L-Ala-gamma-D-Glu-meso-DAP-D-Ala-D-Ala + trans,octacis-decaprenyl phosphate => Dec-PP-MurNAc-L-Ala-gamma-D-Glu-meso-DAP-D-Ala-D-Ala + UMP
- ModelSEED: Decaprenol phosphate + UDP-N-acetylmuramoyl-L-Ala-D-gamma-Glu-6-carboxy-L-Lys-(D-Ala)2 = UMP + N-acetylmuramoyl-pentapeptide-diphospho-decaprenol

Names: RXN-11028.c; phospho-N-acetylmuramoyl-pentapeptide-transferase
EC numbers: 2.7.8.-; 2.7.8.13 (phospho-N-acetylmuramoyl-pentapeptide-transferase)
Source identifiers: MetaCyc RXN-11028, ModelSEED rxn21322
MetaNetX MNXR116659
